RHEA:81435: methyl ethyl sulfide + AH2 = ethane + methanethiol + A

Participants:
- methyl ethyl sulfide [ethyl methyl sulfide]: CHEBI:231886; formula C3H8S, charge 0; SMILES CCSC
- AH2 [hydrogen donor]: CHEBI:17499; formula H2R, charge 0; SMILES [H]*[H]
- ethane: CHEBI:42266; formula C2H6, charge 0; SMILES CC
- methanethiol: CHEBI:16007; formula CH4S, charge 0; SMILES CS
- A [hydrogen acceptor]: CHEBI:13193; formula R, charge 0; SMILES *
Reaction SMILES (left to right): CCSC.[H]*[H]>>CC.CS.*
Status: approved, chemically balanced.

Enzymes curated in Swiss-Prot (3 proteins, 1 organisms):
- Rhodospirillum rubrum (strain ATCC 11170 / ATH 1.1.1 / DSM 467 / LMG 4362 / NCIMB 8255 / S1): marH, Methylthio-alkane reductase iron protein (Q2RW96; physiological direction left-to-right; experimental; PMID:32855335); marD, Methylthio-alkane reductase catalytic subunit alpha (Q2RW97; physiological direction left-to-right; experimental; PMID:32855335); marK, Methylthio-alkane reductase catalytic subunit beta (Q2RW98; physiological direction left-to-right; experimental; PMID:32855335)

Literature: PMID:32855335
